Olfr812 (MGI:MGI:3030646)
Organism: Mus musculus
Type: Gene Ontology causal activity model

Annotated activities:
- Or6c216 acts causally upstream of or within G protein-coupled receptor signaling pathway [sequence alignment: PMID 14611657]
- Or6c216 acts causally upstream of or within sensory perception of smell [sequence alignment: PMID 14611657]
- Or6c216 has olfactory receptor activity [sequence alignment: PMID 14611657]
Other statements:
- Or6c216 (located in membrane) [sequence alignment: PMID 14611657]